A mathematical model (Saccharomyces cerevisiae)

211. phosphofructokinase: ATP [intracellular] [intracellular] + D-fructose 6-phosphate [intracellular] [intracellular] <=> ADP [intracellular] [intracellular] + D-fructose 1,6-bisphosphate [intracellular] [intracellular] + H+ [intracellular] [intracellular]
   modifiers: ADP [intracellular] [intracellular], ATP [intracellular] [intracellular], D-fructose 1,6-bisphosphate [intracellular] [intracellular], D-fructose 6-phosphate [intracellular] [intracellular], H+ [intracellular] [intracellular]
   rate = intracellular * function_211(Keq_r_0859, Vmax_r_0859, intracellular, kmp_s_0400r_0859, kmp_s_0537r_0859, kmp_s_0763_br_0859, kms_s_0446r_0859, kms_s_0539r_0859, s_0400, s_0446, s_0537, s_0539, s_0763_b)
   with Keq_r_0859 = 12.2086, Vmax_r_0859 = 75.3828, kmp_s_0400r_0859 = 1.71907, kmp_s_0537r_0859 = 1.34278, kmp_s_0763_br_0859 = 0.549, kms_s_0446r_0859 = 1.09208, kms_s_0539r_0859 = 0.104555
   GENE_ASSOCIATION:(YGR240C and YMR205C)
212. phosphoglucomutase: aldehydo-D-glucose 6-phosphate [intracellular] [intracellular] <=> D-glucose 1-phosphate [intracellular] [intracellular]
   modifiers: aldehydo-D-glucose 6-phosphate [intracellular] [intracellular], D-glucose 1-phosphate [intracellular] [intracellular]
   rate = intracellular * function_212(Keq_r_0861, Vmax_r_0861, intracellular, kmp_s_0549r_0861, kms_s_0410r_0861, s_0410, s_0549)
   with Keq_r_0861 = 1.1, Vmax_r_0861 = 3.0723, kmp_s_0549r_0861 = 0.549, kms_s_0410r_0861 = 0.549
   GENE_ASSOCIATION:(YKL127W or YMR105C)
213. phosphoglycerate kinase: 3-phospho-D-glyceroyl dihydrogen phosphate [intracellular] [intracellular] + ADP [intracellular] [intracellular] <=> 3-phospho-D-glyceric acid [intracellular] [intracellular] + ATP [intracellular] [intracellular]
   modifiers: 3-phospho-D-glyceric acid [intracellular] [intracellular], 3-phospho-D-glyceroyl dihydrogen phosphate [intracellular] [intracellular], ADP [intracellular] [intracellular], ATP [intracellular] [intracellular]
   rate = intracellular * function_213(Keq_r_0865, Vmax_r_0865, intracellular, kmp_s_0264r_0865, kmp_s_0446r_0865, kms_s_0265r_0865, kms_s_0400r_0865, s_0264, s_0265, s_0400, s_0446)
   with Keq_r_0865 = 2334.85, Vmax_r_0865 = 94.7102, kmp_s_0264r_0865 = 0.363388, kmp_s_0446r_0865 = 1.09208, kms_s_0265r_0865 = 0.000108759, kms_s_0400r_0865 = 1.71907
   GENE_ASSOCIATION:YCR012W
214. phosphoglycerate mutase: 3-phospho-D-glyceric acid [intracellular] [intracellular] <=> 2-phospho-D-glyceric acid [intracellular] [intracellular]
   modifiers: 2-phospho-D-glyceric acid [intracellular] [intracellular], 3-phospho-D-glyceric acid [intracellular] [intracellular]
   rate = intracellular * function_214(Keq_r_0866, Vmax_r_0866, intracellular, kmp_s_0193r_0866, kms_s_0264r_0866, s_0193, s_0264)
   with Keq_r_0866 = 6.7, Vmax_r_0866 = 3.76975, kmp_s_0193r_0866 = 0.0515066, kms_s_0264r_0866 = 0.363388
   GENE_ASSOCIATION:YKL152C
215. phospholipid methyltransferase: phosphatidyl-N,N-dimethylethanolamine [intracellular] [intracellular] + S-adenosyl-L-methionine [intracellular] [intracellular] <=> phosphatidylcholine [intracellular] [intracellular] + S-adenosyl-L-homocysteine [intracellular] [intracellular]
   modifiers: phosphatidyl-N,N-dimethylethanolamine [intracellular] [intracellular], phosphatidylcholine [intracellular] [intracellular], S-adenosyl-L-homocysteine [intracellular] [intracellular], S-adenosyl-L-methionine [intracellular] [intracellular]
   rate = intracellular * function_215(Keq_r_0873, Vmax_r_0873, intracellular, kmp_s_1228r_0873, kmp_s_1290r_0873, kms_s_1225r_0873, kms_s_1293r_0873, s_1225, s_1228, s_1290, s_1293)
   with Keq_r_0873 = 1.1, Vmax_r_0873 = 0.01232, kmp_s_1228r_0873 = 0.549, kmp_s_1290r_0873 = 0.549, kms_s_1225r_0873 = 0.549, kms_s_1293r_0873 = 0.549
   GENE_ASSOCIATION:YJR073C
216. phospholipid methyltransferase_2: phosphatidyl-N-methylethanolamine [intracellular] [intracellular] + S-adenosyl-L-methionine [intracellular] [intracellular] <=> H+ [intracellular] [intracellular] + phosphatidyl-N,N-dimethylethanolamine [intracellular] [intracellular] + S-adenosyl-L-homocysteine [intracellular] [intracellular]
   modifiers: H+ [intracellular] [intracellular], phosphatidyl-N,N-dimethylethanolamine [intracellular] [intracellular], phosphatidyl-N-methylethanolamine [intracellular] [intracellular], S-adenosyl-L-homocysteine [intracellular] [intracellular], S-adenosyl-L-methionine [intracellular] [intracellular]
   rate = intracellular * function_216(Keq_r_0874, Vmax_r_0874, intracellular, kmp_s_0763_br_0874, kmp_s_1225r_0874, kmp_s_1290r_0874, kms_s_1226r_0874, kms_s_1293r_0874, s_0763_b, s_1225, s_1226, s_1290, s_1293)
   with Keq_r_0874 = 0.6039, Vmax_r_0874 = 0.0193599, kmp_s_0763_br_0874 = 0.549, kmp_s_1225r_0874 = 0.549, kmp_s_1290r_0874 = 0.549, kms_s_1226r_0874 = 0.549, kms_s_1293r_0874 = 0.549
   GENE_ASSOCIATION:YJR073C
217. phosphomannomutase: D-mannose 6-phosphate [intracellular] [intracellular] <=> D-mannose 1-phosphate [intracellular] [intracellular]
   modifiers: D-mannose 1-phosphate [intracellular] [intracellular], D-mannose 6-phosphate [intracellular] [intracellular]
   rate = intracellular * function_217(Keq_r_0875, Vmax_r_0875, intracellular, kmp_s_0553r_0875, kms_s_0554r_0875, s_0553, s_0554)
   with Keq_r_0875 = 1.1, Vmax_r_0875 = 1.5048, kmp_s_0553r_0875 = 0.549, kms_s_0554r_0875 = 0.549
   GENE_ASSOCIATION:YFL045C
218. phosphomevalonate kinase: (R)-5-phosphomevalonic acid [intracellular] [intracellular] + ATP [intracellular] [intracellular] <=> (R)-5-diphosphomevalonic acid [intracellular] [intracellular] + ADP [intracellular] [intracellular]
   modifiers: (R)-5-diphosphomevalonic acid [intracellular] [intracellular], (R)-5-phosphomevalonic acid [intracellular] [intracellular], ADP [intracellular] [intracellular], ATP [intracellular] [intracellular]
   rate = intracellular * function_218(Keq_r_0877, Vmax_r_0877, intracellular, kmp_s_0021r_0877, kmp_s_0400r_0877, kms_s_0022r_0877, kms_s_0446r_0877, s_0021, s_0022, s_0400, s_0446)
   with Keq_r_0877 = 1.73154, Vmax_r_0877 = 0.17556, kmp_s_0021r_0877 = 0.549, kmp_s_0400r_0877 = 1.71907, kms_s_0022r_0877 = 0.549, kms_s_0446r_0877 = 1.09208
   GENE_ASSOCIATION:YMR220W
219. phosphoribosyl-AMP cyclohydrolase: 1-(5-phosphoribosyl)-5'-AMP [intracellular] [intracellular] + water [intracellular] [intracellular] <=> 1-(5-phospho-D-ribosyl)-5-[(5-phospho-D-ribosylamino)methylideneamino]imidazole-4-carboxamide [intracellular] [intracellular]
   modifiers: 1-(5-phospho-D-ribosyl)-5-[(5-phospho-D-ribosylamino)methylideneamino]imidazole-4-carboxamide [intracellular] [intracellular], 1-(5-phosphoribosyl)-5'-AMP [intracellular] [intracellular], water [intracellular] [intracellular]
   rate = intracellular * function_219(Keq_r_0881, Vmax_r_0881, intracellular, kmp_s_0079r_0881, kms_s_0080r_0881, kms_s_1434_br_0881, s_0079, s_0080, s_1434_b)
   with Keq_r_0881 = 2.00364, Vmax_r_0881 = 0.229351, kmp_s_0079r_0881 = 0.549, kms_s_0080r_0881 = 0.549, kms_s_1434_br_0881 = 0.549
   GENE_ASSOCIATION:YCL030C
220. phosphoribosyl-ATP pyrophosphatase: 5-phosphoribosyl-ATP [intracellular] [intracellular] + water [intracellular] [intracellular] <=> 1-(5-phosphoribosyl)-5'-AMP [intracellular] [intracellular] + diphosphate [intracellular] [intracellular] + H+ [intracellular] [intracellular]
   modifiers: 1-(5-phosphoribosyl)-5'-AMP [intracellular] [intracellular], 5-phosphoribosyl-ATP [intracellular] [intracellular], diphosphate [intracellular] [intracellular], H+ [intracellular] [intracellular], water [intracellular] [intracellular]
   rate = intracellular * function_220(Keq_r_0882, Vmax_r_0882, intracellular, kmp_s_0080r_0882, kmp_s_0605r_0882, kmp_s_0763_br_0882, kms_s_0334r_0882, kms_s_1434_br_0882, s_0080, s_0334, s_0605, s_0763_b, s_1434_b)
   with Keq_r_0882 = 0.6039, Vmax_r_0882 = 0.504568, kmp_s_0080r_0882 = 0.549, kmp_s_0605r_0882 = 0.549, kmp_s_0763_br_0882 = 0.549, kms_s_0334r_0882 = 0.549, kms_s_1434_br_0882 = 0.549
   GENE_ASSOCIATION:YCL030C
221. phosphoribosylaminoimidazole carboxylase: 5-amino-1-(5-phospho-D-ribosyl)imidazole [intracellular] [intracellular] + carbon dioxide [intracellular] [intracellular] <=> 5-amino-1-(5-phospho-D-ribosyl)imidazole-4-carboxylic acid [intracellular] [intracellular] + H+ [intracellular] [intracellular]
   modifiers: 5-amino-1-(5-phospho-D-ribosyl)imidazole [intracellular] [intracellular], 5-amino-1-(5-phospho-D-ribosyl)imidazole-4-carboxylic acid [intracellular] [intracellular], carbon dioxide [intracellular] [intracellular], H+ [intracellular] [intracellular]
   rate = intracellular * function_221(Keq_r_0883, Vmax_r_0883, intracellular, kmp_s_0318r_0883, kmp_s_0763_br_0883, kms_s_0316r_0883, kms_s_0470r_0883, s_0316, s_0318, s_0470, s_0763_b)
   with Keq_r_0883 = 0.6039, Vmax_r_0883 = 0.46739, kmp_s_0318r_0883 = 0.549, kmp_s_0763_br_0883 = 0.549, kms_s_0316r_0883 = 0.549, kms_s_0470r_0883 = 1
   GENE_ASSOCIATION:YOR128C
222. phosphoribosylaminoimidazole synthase: 2-formamido-N(1)-(5-phospho-D-ribosyl)acetamidine [intracellular] [intracellular] + ATP [intracellular] [intracellular] <=> 5-amino-1-(5-phospho-D-ribosyl)imidazole [intracellular] [intracellular] + ADP [intracellular] [intracellular] + 2 H+ [intracellular] [intracellular] + phosphate [intracellular] [intracellular]
   modifiers: 2-formamido-N(1)-(5-phospho-D-ribosyl)acetamidine [intracellular] [intracellular], 5-amino-1-(5-phospho-D-ribosyl)imidazole [intracellular] [intracellular], ADP [intracellular] [intracellular], ATP [intracellular] [intracellular], H+ [intracellular] [intracellular], phosphate [intracellular] [intracellular]
   rate = intracellular * function_222(Keq_r_0884, Vmax_r_0884, intracellular, kmp_s_0316r_0884, kmp_s_0400r_0884, kmp_s_0763_br_0884, kmp_s_1207r_0884, kms_s_0158r_0884, kms_s_0446r_0884, s_0158, s_0316, s_0400, s_0446, s_0763_b, s_1207)
   with Keq_r_0884 = 0.286516, Vmax_r_0884 = 1.26862, kmp_s_0316r_0884 = 0.549, kmp_s_0400r_0884 = 1.71907, kmp_s_0763_br_0884 = 0.549, kmp_s_1207r_0884 = 0.549, kms_s_0158r_0884 = 0.549, kms_s_0446r_0884 = 1.09208
   GENE_ASSOCIATION:YGL234W
223. phosphoribosylaminoimidazolecarboxamide formyltransferase: 10-formyltetrahydrofolic acid [intracellular] [intracellular] + 5-amino-1-(5-phospho-D-ribosyl)imidazole-4-carboxamide [intracellular] [intracellular] <=> 5,6,7,8-tetrahydrofolic acid [intracellular] [intracellular] + 5-formamido-1-(5-phospho-D-ribosyl)imidazole-4-carboxamide [intracellular] [intracellular]
   modifiers: 10-formyltetrahydrofolic acid [intracellular] [intracellular], 5,6,7,8-tetrahydrofolic acid [intracellular] [intracellular], 5-amino-1-(5-phospho-D-ribosyl)imidazole-4-carboxamide [intracellular] [intracellular], 5-formamido-1-(5-phospho-D-ribosyl)imidazole-4-carboxamide [intracellular] [intracellular]
   rate = intracellular * function_223(Keq_r_0885, Vmax_r_0885, intracellular, kmp_s_0309r_0885, kmp_s_0325r_0885, kms_s_0122r_0885, kms_s_0317r_0885, s_0122, s_0309, s_0317, s_0325)
   with Keq_r_0885 = 1.1, Vmax_r_0885 = 0.7854, kmp_s_0309r_0885 = 0.549, kmp_s_0325r_0885 = 0.549, kms_s_0122r_0885 = 0.549, kms_s_0317r_0885 = 0.549
   GENE_ASSOCIATION:(YLR028C or YMR120C)
224. phosphoribosylaminoimidazolesuccinocarboxamide synthase: 5-amino-1-(5-phospho-D-ribosyl)imidazole-4-carboxylic acid [intracellular] [intracellular] + ATP [intracellular] [intracellular] + L-aspartate [intracellular] [intracellular] <=> (2S)-2-[5-amino-1-(5-phospho-beta-D-ribosyl)imidazole-4-carboxamido]succinic acid [intracellular] [intracellular] + ADP [intracellular] [intracellular] + H+ [intracellular] [intracellular] + phosphate [intracellular] [intracellular]
   modifiers: (2S)-2-[5-amino-1-(5-phospho-beta-D-ribosyl)imidazole-4-carboxamido]succinic acid [intracellular] [intracellular], 5-amino-1-(5-phospho-D-ribosyl)imidazole-4-carboxylic acid [intracellular] [intracellular], ADP [intracellular] [intracellular], ATP [intracellular] [intracellular], H+ [intracellular] [intracellular], L-aspartate [intracellular] [intracellular], phosphate [intracellular] [intracellular]
   rate = intracellular * function_224(Keq_r_0886, Vmax_r_0886, intracellular, kmp_s_0009r_0886, kmp_s_0400r_0886, kmp_s_0763_br_0886, kmp_s_1207r_0886, kms_s_0318r_0886, kms_s_0446r_0886, kms_s_0881r_0886, s_0009, s_0318, s_0400, s_0446, s_0763_b, s_0881, s_1207)
   with Keq_r_0886 = 0.950614, Vmax_r_0886 = 1.53571, kmp_s_0009r_0886 = 0.549, kmp_s_0400r_0886 = 1.71907, kmp_s_0763_br_0886 = 0.549, kmp_s_1207r_0886 = 0.549, kms_s_0318r_0886 = 0.549, kms_s_0446r_0886 = 1.09208, kms_s_0881r_0886 = 0.549
   GENE_ASSOCIATION:YAR015W
225. phosphoribosylanthranilate isomerase: N-(5-phospho-beta-D-ribosyl)anthranilate [intracellular] [intracellular] <=> 1-(2-carboxyphenylamino)-1-deoxy-D-ribulose 5-phosphate [intracellular] [intracellular]
   modifiers: 1-(2-carboxyphenylamino)-1-deoxy-D-ribulose 5-phosphate [intracellular] [intracellular], N-(5-phospho-beta-D-ribosyl)anthranilate [intracellular] [intracellular]
   rate = intracellular * function_225(Keq_r_0887, Vmax_r_0887, intracellular, kmp_s_0078r_0887, kms_s_1066r_0887, s_0078, s_1066)
   with Keq_r_0887 = 1.1, Vmax_r_0887 = 0.05115, kmp_s_0078r_0887 = 0.549, kms_s_1066r_0887 = 0.549
   GENE_ASSOCIATION:YDR007W
226. phosphoribosylformylglycinamidine synthase: ATP [intracellular] [intracellular] + L-glutamine [intracellular] [intracellular] + N(2)-formyl-N(1)-(5-phospho-D-ribosyl)glycinamide [intracellular] [intracellular] + water [intracellular] [intracellular] <=> 2-formamido-N(1)-(5-phospho-D-ribosyl)acetamidine [intracellular] [intracellular] + ADP [intracellular] [intracellular] + H+ [intracellular] [intracellular] + L-glutamate [intracellular] [intracellular] + phosphate [intracellular] [intracellular]
   modifiers: 2-formamido-N(1)-(5-phospho-D-ribosyl)acetamidine [intracellular] [intracellular], ADP [intracellular] [intracellular], ATP [intracellular] [intracellular], H+ [intracellular] [intracellular], L-glutamate [intracellular] [intracellular], L-glutamine [intracellular] [intracellular], N(2)-formyl-N(1)-(5-phospho-D-ribosyl)glycinamide [intracellular] [intracellular], phosphate [intracellular] [intracellular], water [intracellular] [intracellular]
   rate = intracellular * function_226(Keq_r_0888, Vmax_r_0888, intracellular, kmp_s_0158r_0888, kmp_s_0400r_0888, kmp_s_0763_br_0888, kmp_s_0899r_0888, kmp_s_1207r_0888, kms_s_0446r_0888, kms_s_0907r_0888, kms_s_1052r_0888, kms_s_1434_br_0888, s_0158, s_0400, s_0446, s_0763_b, s_0899, s_0907, s_1052, s_1207, s_1434_b)
   with Keq_r_0888 = 0.950614, Vmax_r_0888 = 3.13818, kmp_s_0158r_0888 = 0.549, kmp_s_0400r_0888 = 1.71907, kmp_s_0763_br_0888 = 0.549, kmp_s_0899r_0888 = 0.549, kmp_s_1207r_0888 = 0.549, kms_s_0446r_0888 = 1.09208, kms_s_0907r_0888 = 0.549, kms_s_1052r_0888 = 0.549, kms_s_1434_br_0888 = 0.549
   GENE_ASSOCIATION:YGR061C
227. phosphoribosylglycinamide formyltransferase: 10-formyltetrahydrofolic acid [intracellular] [intracellular] + N(1)-(5-phospho-D-ribosyl)glycinamide [intracellular] [intracellular] <=> 5,6,7,8-tetrahydrofolic acid [intracellular] [intracellular] + H+ [intracellular] [intracellular] + N(2)-formyl-N(1)-(5-phospho-D-ribosyl)glycinamide [intracellular] [intracellular]
   modifiers: 10-formyltetrahydrofolic acid [intracellular] [intracellular], 5,6,7,8-tetrahydrofolic acid [intracellular] [intracellular], H+ [intracellular] [intracellular], N(1)-(5-phospho-D-ribosyl)glycinamide [intracellular] [intracellular], N(2)-formyl-N(1)-(5-phospho-D-ribosyl)glycinamide [intracellular] [intracellular]
   rate = intracellular * function_227(Keq_r_0889, Vmax_r_0889, intracellular, kmp_s_0309r_0889, kmp_s_0763_br_0889, kmp_s_1052r_0889, kms_s_0122r_0889, kms_s_1048r_0889, s_0122, s_0309, s_0763_b, s_1048, s_1052)
   with Keq_r_0889 = 0.6039, Vmax_r_0889 = 0.734467, kmp_s_0309r_0889 = 0.549, kmp_s_0763_br_0889 = 0.549, kmp_s_1052r_0889 = 0.549, kms_s_0122r_0889 = 0.549, kms_s_1048r_0889 = 0.549
   GENE_ASSOCIATION:YDR408C
228. phosphoribosylglycinamide synthase: 5-phospho-beta-D-ribosylamine [intracellular] [intracellular] + ATP [intracellular] [intracellular] + glycine [intracellular] [intracellular] <=> ADP [intracellular] [intracellular] + H+ [intracellular] [intracellular] + N(1)-(5-phospho-D-ribosyl)glycinamide [intracellular] [intracellular] + phosphate [intracellular] [intracellular]
   modifiers: 5-phospho-beta-D-ribosylamine [intracellular] [intracellular], ADP [intracellular] [intracellular], ATP [intracellular] [intracellular], glycine [intracellular] [intracellular], H+ [intracellular] [intracellular], N(1)-(5-phospho-D-ribosyl)glycinamide [intracellular] [intracellular], phosphate [intracellular] [intracellular]
   rate = intracellular * function_228(Keq_r_0890, Vmax_r_0890, intracellular, kmp_s_0400r_0890, kmp_s_0763_br_0890, kmp_s_1048r_0890, kmp_s_1207r_0890, kms_s_0333r_0890, kms_s_0446r_0890, kms_s_0740r_0890, s_0333, s_0400, s_0446, s_0740, s_0763_b, s_1048, s_1207)
   with Keq_r_0890 = 0.950614, Vmax_r_0890 = 1.53571, kmp_s_0400r_0890 = 1.71907, kmp_s_0763_br_0890 = 0.549, kmp_s_1048r_0890 = 0.549, kmp_s_1207r_0890 = 0.549, kms_s_0333r_0890 = 0.549, kms_s_0446r_0890 = 1.09208, kms_s_0740r_0890 = 0.549
   GENE_ASSOCIATION:YGL234W
229. phosphoribosylpyrophosphate synthetase: alpha-D-ribose 5-phosphate [intracellular] [intracellular] + ATP [intracellular] [intracellular] <=> 5-O-phosphono-alpha-D-ribofuranosyl diphosphate [intracellular] [intracellular] + AMP [intracellular] [intracellular] + H+ [intracellular] [intracellular]
   modifiers: 5-O-phosphono-alpha-D-ribofuranosyl diphosphate [intracellular] [intracellular], alpha-D-ribose 5-phosphate [intracellular] [intracellular], AMP [intracellular] [intracellular], ATP [intracellular] [intracellular], H+ [intracellular] [intracellular]
   rate = intracellular * function_229(Keq_r_0891, Vmax_r_0891, intracellular, kmp_s_0331r_0891, kmp_s_0434r_0891, kmp_s_0763_br_0891, kms_s_0427r_0891, kms_s_0446r_0891, s_0331, s_0427, s_0434, s_0446, s_0763_b)
   with Keq_r_0891 = 0.696514, Vmax_r_0891 = 2.25059, kmp_s_0331r_0891 = 0.549, kmp_s_0434r_0891 = 1.25956, kmp_s_0763_br_0891 = 0.549, kms_s_0427r_0891 = 0.549, kms_s_0446r_0891 = 1.09208
   GENE_ASSOCIATION:(YBL068W or YER099C or YHL011C or YKL181W or YOL061W)
230. prephenate dehydratase: H+ [intracellular] [intracellular] + prephenate(2-) [intracellular] [intracellular] <=> carbon dioxide [intracellular] [intracellular] + keto-phenylpyruvate [intracellular] [intracellular] + water [intracellular] [intracellular]
   modifiers: carbon dioxide [intracellular] [intracellular], H+ [intracellular] [intracellular], keto-phenylpyruvate [intracellular] [intracellular], prephenate(2-) [intracellular] [intracellular], water [intracellular] [intracellular]
   rate = intracellular * function_230(Keq_r_0911, Vmax_r_0911, intracellular, kmp_s_0470r_0911, kmp_s_0859r_0911, kmp_s_1434_br_0911, kms_s_0763_br_0911, kms_s_1258r_0911, s_0470, s_0763_b, s_0859, s_1258, s_1434_b)
   with Keq_r_0911 = 1.1, Vmax_r_0911 = 0.768347, kmp_s_0470r_0911 = 1, kmp_s_0859r_0911 = 0.549, kmp_s_1434_br_0911 = 0.549, kms_s_0763_br_0911 = 0.549, kms_s_1258r_0911 = 0.549
   GENE_ASSOCIATION:YNL316C
231. prephenate dehydrogenase (NADP): NADP(+) [intracellular] [intracellular] + prephenate(2-) [intracellular] [intracellular] <=> 3-(4-hydroxyphenyl)pyruvate [intracellular] [intracellular] + carbon dioxide [intracellular] [intracellular] + NADPH [intracellular] [intracellular]
   modifiers: 3-(4-hydroxyphenyl)pyruvate [intracellular] [intracellular], carbon dioxide [intracellular] [intracellular], NADP(+) [intracellular] [intracellular], NADPH [intracellular] [intracellular], prephenate(2-) [intracellular] [intracellular]
   rate = intracellular * function_231(Keq_r_0913, Vmax_r_0913, intracellular, kmp_s_0209r_0913, kmp_s_0470r_0913, kmp_s_1096r_0913, kms_s_1091r_0913, kms_s_1258r_0913, s_0209, s_0470, s_1091, s_1096, s_1258)
   with Keq_r_0913 = 1.1, Vmax_r_0913 = 0.648558, kmp_s_0209r_0913 = 0.549, kmp_s_0470r_0913 = 1, kmp_s_1096r_0913 = 0.549, kms_s_1091r_0913 = 0.549, kms_s_1258r_0913 = 0.549
   GENE_ASSOCIATION:YBR166C
232. pyrimidine phosphatase: 5-amino-6-(5-phosphoribitylamino)uracil [intracellular] [intracellular] + water [intracellular] [intracellular] <=> 5-amino-6-(D-ribitylamino)uracil [intracellular] [intracellular] + phosphate [intracellular] [intracellular]
   modifiers: 5-amino-6-(5-phosphoribitylamino)uracil [intracellular] [intracellular], 5-amino-6-(D-ribitylamino)uracil [intracellular] [intracellular], phosphate [intracellular] [intracellular], water [intracellular] [intracellular]
   rate = intracellular * function_232(Keq_r_0934, Vmax_r_0934, intracellular, kmp_s_0320r_0934, kmp_s_1207r_0934, kms_s_0319r_0934, kms_s_1434_br_0934, s_0319, s_0320, s_1207, s_1434_b)
   with Keq_r_0934 = 1.1, Vmax_r_0934 = 0.00385, kmp_s_0320r_0934 = 0.549, kmp_s_1207r_0934 = 0.549, kms_s_0319r_0934 = 0.549, kms_s_1434_br_0934 = 0.549
   GENE_ASSOCIATION:
233. pyrroline-5-carboxylate reductase: 1-pyrroline-5-carboxylate [intracellular] [intracellular] + 2 H+ [intracellular] [intracellular] + NADPH [intracellular] [intracellular] <=> L-proline [intracellular] [intracellular] + NADP(+) [intracellular] [intracellular]
   modifiers: 1-pyrroline-5-carboxylate [intracellular] [intracellular], H+ [intracellular] [intracellular], L-proline [intracellular] [intracellular], NADP(+) [intracellular] [intracellular], NADPH [intracellular] [intracellular]
   rate = intracellular * function_233(Keq_r_0936, Vmax_r_0936, intracellular, kmp_s_0939r_0936, kmp_s_1091r_0936, kms_s_0120r_0936, kms_s_0763_br_0936, kms_s_1096r_0936, s_0120, s_0763_b, s_0939, s_1091, s_1096)
   with Keq_r_0936 = 3.64962, Vmax_r_0936 = 0.863944, kmp_s_0939r_0936 = 0.549, kmp_s_1091r_0936 = 0.549, kms_s_0120r_0936 = 0.549, kms_s_0763_br_0936 = 0.549, kms_s_1096r_0936 = 0.549
   GENE_ASSOCIATION:YER023W
234. pyruvate carboxylase: ATP [intracellular] [intracellular] + bicarbonate [intracellular] [intracellular] + pyruvate [intracellular] [intracellular] <=> ADP [intracellular] [intracellular] + H+ [intracellular] [intracellular] + oxaloacetate(2-) [intracellular] [intracellular] + phosphate [intracellular] [intracellular]
   modifiers: ADP [intracellular] [intracellular], ATP [intracellular] [intracellular], bicarbonate [intracellular] [intracellular], H+ [intracellular] [intracellular], oxaloacetate(2-) [intracellular] [intracellular], phosphate [intracellular] [intracellular], pyruvate [intracellular] [intracellular]
   rate = intracellular * function_234(Keq_r_0937, Vmax_r_0937, intracellular, kmp_s_0400r_0937, kmp_s_0763_br_0937, kmp_s_1156r_0937, kmp_s_1207r_0937, kms_s_0446r_0937, kms_s_0458r_0937, kms_s_1277r_0937, s_0400, s_0446, s_0458, s_0763_b, s_1156, s_1207, s_1277)
   with Keq_r_0937 = 8.61335, Vmax_r_0937 = 62.2377, kmp_s_0400r_0937 = 1.71907, kmp_s_0763_br_0937 = 0.549, kmp_s_1156r_0937 = 0.549, kmp_s_1207r_0937 = 0.549, kms_s_0446r_0937 = 1.09208, kms_s_0458r_0937 = 0.549, kms_s_1277r_0937 = 0.0605905
   GENE_ASSOCIATION:(YBR218C or YGL062W)
235. pyruvate decarboxylase: H+ [intracellular] [intracellular] + pyruvate [intracellular] [intracellular] <=> acetaldehyde [intracellular] [intracellular] + carbon dioxide [intracellular] [intracellular]
   modifiers: acetaldehyde [intracellular] [intracellular], carbon dioxide [intracellular] [intracellular], H+ [intracellular] [intracellular], pyruvate [intracellular] [intracellular]
   rate = intracellular * function_235(Keq_r_0938, Vmax_r_0938, intracellular, kmp_s_0366r_0938, kmp_s_0470r_0938, kms_s_0763_br_0938, kms_s_1277r_0938, s_0366, s_0470, s_0763_b, s_1277)
   with Keq_r_0938 = 3.97167, Vmax_r_0938 = 62.986, kmp_s_0366r_0938 = 0.120104, kmp_s_0470r_0938 = 1, kms_s_0763_br_0938 = 0.549, kms_s_1277r_0938 = 0.0605905
   GENE_ASSOCIATION:(YGR087C or YLR044C or YLR134W)
236. pyruvate dehydrogenase: coenzyme A [intracellular] [intracellular] + NAD(+) [intracellular] [intracellular] + pyruvate [intracellular] [intracellular] <=> acetyl-CoA [intracellular] [intracellular] + carbon dioxide [intracellular] [intracellular] + NADH [intracellular] [intracellular]
   modifiers: acetyl-CoA [intracellular] [intracellular], carbon dioxide [intracellular] [intracellular], coenzyme A [intracellular] [intracellular], NAD(+) [intracellular] [intracellular], NADH [intracellular] [intracellular], pyruvate [intracellular] [intracellular]
   rate = intracellular * function_236(Keq_r_0940, Vmax_r_0940, intracellular, kmp_s_0380r_0940, kmp_s_0470r_0940, kmp_s_1087r_0940, kms_s_0514r_0940, kms_s_1082r_0940, kms_s_1277r_0940, s_0380, s_0470, s_0514, s_1082, s_1087, s_1277)
   with Keq_r_0940 = 1.04749, Vmax_r_0940 = 9.4545, kmp_s_0380r_0940 = 0.549, kmp_s_0470r_0940 = 1, kmp_s_1087r_0940 = 0.0867353, kms_s_0514r_0940 = 0.549, kms_s_1082r_0940 = 1.50326, kms_s_1277r_0940 = 0.0605905
   GENE_ASSOCIATION:(YBR221C and YER178W and YFL018C and YGR193C and YNL071W)
237. pyruvate kinase: ADP [intracellular] [intracellular] + H+ [intracellular] [intracellular] + phosphoenolpyruvate [intracellular] [intracellular] <=> ATP [intracellular] [intracellular] + pyruvate [intracellular] [intracellular]
   modifiers: ADP [intracellular] [intracellular], ATP [intracellular] [intracellular], H+ [intracellular] [intracellular], phosphoenolpyruvate [intracellular] [intracellular], pyruvate [intracellular] [intracellular]
   rate = intracellular * function_237(Keq_r_0941, Vmax_r_0941, intracellular, kmp_s_0446r_0941, kmp_s_1277r_0941, kms_s_0400r_0941, kms_s_0763_br_0941, kms_s_1243r_0941, s_0400, s_0446, s_0763_b, s_1243, s_1277)
   with Keq_r_0941 = 2.8449, Vmax_r_0941 = 146.411, kmp_s_0446r_0941 = 1.09208, kmp_s_1277r_0941 = 0.0605905, kms_s_0400r_0941 = 1.71907, kms_s_0763_br_0941 = 0.549, kms_s_1243r_0941 = 0.0271093
   GENE_ASSOCIATION:(YAL038W or YOR347C)
238. riboflavin synthase: 2-hydroxy-3-oxobutyl phosphate [intracellular] [intracellular] + 5-amino-6-(D-ribitylamino)uracil [intracellular] [intracellular] <=> 6,7-dimethyl-8-(1-D-ribityl)lumazine [intracellular] [intracellular] + phosphate [intracellular] [intracellular] + 2 water [intracellular] [intracellular]
   modifiers: 2-hydroxy-3-oxobutyl phosphate [intracellular] [intracellular], 5-amino-6-(D-ribitylamino)uracil [intracellular] [intracellular], 6,7-dimethyl-8-(1-D-ribityl)lumazine [intracellular] [intracellular], phosphate [intracellular] [intracellular], water [intracellular] [intracellular]
   rate = intracellular * function_238(Keq_r_0948, Vmax_r_0948, intracellular, kmp_s_0335r_0948, kmp_s_1207r_0948, kmp_s_1434_br_0948, kms_s_0163r_0948, kms_s_0320r_0948, s_0163, s_0320, s_0335, s_1207, s_1434_b)
   with Keq_r_0948 = 0.331541, Vmax_r_0948 = 0.0120878, kmp_s_0335r_0948 = 0.549, kmp_s_1207r_0948 = 0.549, kmp_s_1434_br_0948 = 0.549, kms_s_0163r_0948 = 0.549, kms_s_0320r_0948 = 0.549
   GENE_ASSOCIATION:YOL143C
239. riboflavin synthase_2: 2 6,7-dimethyl-8-(1-D-ribityl)lumazine [intracellular] [intracellular] <=> 5-amino-6-(D-ribitylamino)uracil [intracellular] [intracellular] + riboflavin [intracellular] [intracellular]
   modifiers: 5-amino-6-(D-ribitylamino)uracil [intracellular] [intracellular], 6,7-dimethyl-8-(1-D-ribityl)lumazine [intracellular] [intracellular], riboflavin [intracellular] [intracellular]
   rate = intracellular * function_239(Keq_r_0949, Vmax_r_0949, intracellular, kmp_s_0320r_0949, kmp_s_1283r_0949, kms_s_0335r_0949, s_0320, s_0335, s_1283)
   with Keq_r_0949 = 1.1, Vmax_r_0949 = 0.00274998, kmp_s_0320r_0949 = 0.549, kmp_s_1283r_0949 = 0.549, kms_s_0335r_0949 = 0.549
   GENE_ASSOCIATION:YBR256C
240. ribonucleoside-diphosphate reductase: ADP [intracellular] [intracellular] + thioredoxin dithiol [intracellular] [intracellular] <=> dADP [intracellular] [intracellular] + water [intracellular] [intracellular] + thioredoxin disulfide [intracellular] [intracellular]
   modifiers: ADP [intracellular] [intracellular], dADP [intracellular] [intracellular], water [intracellular] [intracellular], thioredoxin disulfide [intracellular] [intracellular], thioredoxin dithiol [intracellular] [intracellular]
   rate = intracellular * function_240(Keq_r_0951, Vmax_r_0951, intracellular, kmp_s_0562r_0951, kmp_s_1434_br_0951, kmp_s_1517r_0951, kms_s_0400r_0951, kms_s_1521r_0951, s_0400, s_0562, s_1434_b, s_1517, s_1521)
   with Keq_r_0951 = 0.192861, Vmax_r_0951 = 0.0120515, kmp_s_0562r_0951 = 0.549, kmp_s_1434_br_0951 = 0.549, kmp_s_1517r_0951 = 0.549, kms_s_0400r_0951 = 1.71907, kms_s_1521r_0951 = 0.549
   GENE_ASSOCIATION:((YER070W and YGR180C and YGR209C) or (YER070W and YGR180C and YLR043C) or (YGR180C and YGR209C and YIL066C) or (YGR180C and YIL066C and YLR043C)) or ((YER070W and YGR209C and YJL026W) or (YER070W and YJL026W and YLR043C) or (YGR209C and YIL066C and YJL026W) or (YIL066C and YJL026W and YLR043C))

This is Stanford2013 - Kinetic model of yeast metabolic network (standard) (BioModels BIOMD0000000496).

Organism: Saccharomyces cerevisiae
Publication: PMID 24324546
Annotated as: GO:0008152, GO:1901576

Stanford2013 - Kinetic model of yeast metabolic network (standard)
Large-scale model construction based on a logical layering of data such as reaction fluxes, metabolite concentrations, and kinetic constants.
This model is described in the article:
Systematic construction of kinetic models from genome-scale metabolic networks.
Stanford NJ, Lubitz T, Smallbone K, Klipp E, Mendes P, Liebermeister W.
PLoS ONE 2013; 8(11): e79195
Abstract:
The quantitative effects of environmental and genetic perturbations on metabolism can be studied in silico using kinetic models. We present a strategy for large-scale model construction based on a logical layering of data such as reaction fluxes, metabolite concentrations, and kinetic constants. The resulting models contain realistic standard rate laws and plausible parameters, adhere to the laws of thermodynamics, and reproduce a predefined steady state. These features have not been simultaneously achieved by previous workflows. We demonstrate the advantages and limitations of the workflow by translating the yeast consensus metabolic network into a kinetic model. Despite crudely selected data, the model shows realistic control behaviour, a stable dynamic, and realistic response to perturbations in extracellular glucose concentrations. The paper concludes by outlining how new data can continuously be fed into the workflow and how iterative model building can assist in directing experiments.
[corrections made to the model compared to the paper, optional] (part 9 of 16)